Pyridoxine 5'-phosphate biosynthesis in Edwardsiella ictaluri (strain 93-146)

Class: Cofactor biosynthesis

Sub-pathway: pyridoxine 5'-phosphate from D-erythrose 4-phosphate
Step 1 of 5: D-erythrose-4-phosphate dehydrogenase, gene epd (NT01EI_3369), UniProt C5BAU7, EC 1.2.1.72
  D-erythrose 4-phosphate + NAD(+) + H2O = 4-phospho-D-erythronate + NADH + 2 H(+) [RHEA:12056]
  Location: Cytoplasm
  Function: Catalyzes the NAD-dependent conversion of D-erythrose 4-phosphate to 4-phosphoerythronate.
  Evidence for the pathway: by sequence model
Step 2 of 5: Erythronate-4-phosphate dehydrogenase, gene pdxB (NT01EI_2722), UniProt C5B8N0, EC 1.1.1.290
  4-phospho-D-erythronate + NAD(+) = (R)-3-hydroxy-2-oxo-4-phosphooxybutanoate + NADH + H(+) [RHEA:18829]
  Location: Cytoplasm
  Evidence for the pathway: by sequence model
Step 3 of 5: Phosphoserine aminotransferase, gene serC (NT01EI_2459), UniProt Q9X4H1, EC 2.6.1.52
  O-phospho-L-serine + 2-oxoglutarate = 3-phosphooxypyruvate + L-glutamate [RHEA:14329]
  4-(phosphooxy)-L-threonine + 2-oxoglutarate = (R)-3-hydroxy-2-oxo-4-phosphooxybutanoate + L-glutamate [RHEA:16573]
  Cofactors: pyridoxal 5'-phosphate
  Location: Cytoplasm
